Kinetic measurements of one enzymatic reaction
Rattus norvegicus: insulysin (EC 3.4.24.56), Ide (P35559). Source: Mutation of active site residues of insulin degrading enzyme alters allosteric interactions (PMID 15749695).
  - forward direction; pH 7.3; Km(2-Aminobenzoyl-GGFLRKHGQ-N-(2,4-dinitrophenyl)ethylenediamine) 2.87e-05 ± 3e-06 M, Hill coefficient(2-Aminobenzoyl-GGFLRKHGQ-N-(2,4-dinitrophenyl)ethylenediamine) 2.26 ± 0.2, kcat 1.626e+05 ± 9036 s^-1, concentration(2-Aminobenzoyl-GGFLRKHGQ-N-(2,4-dinitrophenyl)ethylenediamine) 0 to 0.0001 M
  - forward direction; Km(2-Aminobenzoyl-GGFLRKHGQ-N-(2,4-dinitrophenyl)ethylenediamine) 0.0001582 ± 3.78e-05 M, kcat 1953 ± 330 s^-1, Hill coefficient(2-Aminobenzoyl-GGFLRKHGQ-N-(2,4-dinitrophenyl)ethylenediamine) 1.1 ± 0.17, concentration(2-Aminobenzoyl-GGFLRKHGQ-N-(2,4-dinitrophenyl)ethylenediamine) 0 to 0.0001 M
  - forward direction; inhibited by ATP, Triphosphate; concentration(2-Aminobenzoyl-GGFLRKHGQ-N-(2,4-dinitrophenyl)ethylenediamine) 1e-05 M, concentration(Triphosphate) 0 to 2e-05 M, Ki(ATP) 2.2e-06 M, Ki(Triphosphate) 2.3e-06 M
  - forward direction; Hill coefficient(2-Aminobenzoyl-GGFLRKHGQ-N-(2,4-dinitrophenyl)ethylenediamine) 1 ± 0.03, Km(2-Aminobenzoyl-GGFLRKHGQ-N-(2,4-dinitrophenyl)ethylenediamine) 8.32e-05 ± 2.9e-06 M, concentration(2-Aminobenzoyl-GGFLRKHGQ-N-(2,4-dinitrophenyl)ethylenediamine) 0 to 0.0001 M, kcat 23.7 ± 0.5 s^-1
  - forward direction; Km(2-Aminobenzoyl-GGFLRKHGQ-N-(2,4-dinitrophenyl)ethylenediamine) 1.56e-05 ± 1.9e-06 M, kcat 2.4 ± 0.1 s^-1, Hill coefficient(2-Aminobenzoyl-GGFLRKHGQ-N-(2,4-dinitrophenyl)ethylenediamine) 0.72 ± 0.11, concentration(2-Aminobenzoyl-GGFLRKHGQ-N-(2,4-dinitrophenyl)ethylenediamine) 0 to 0.0001 M
  - forward direction; concentration(2-Aminobenzoyl-GGFLRKHGQ-N-(2,4-dinitrophenyl)ethylenediamine) 0 to 0.0001 M, kcat 6.5 ± 0.1 s^-1, Km(2-Aminobenzoyl-GGFLRKHGQ-N-(2,4-dinitrophenyl)ethylenediamine) 1.4e-05 ± 8e-07 M, Hill coefficient(2-Aminobenzoyl-GGFLRKHGQ-N-(2,4-dinitrophenyl)ethylenediamine) 0.97 ± 0.07
  - forward direction; Km(2-Aminobenzoyl-GGFLRKHGQ-N-(2,4-dinitrophenyl)ethylenediamine) 0.000204 ± 3.08e-05 M, kcat 17.5 ± 2 s^-1, Hill coefficient(2-Aminobenzoyl-GGFLRKHGQ-N-(2,4-dinitrophenyl)ethylenediamine) 0.89 ± 0.08, concentration(2-Aminobenzoyl-GGFLRKHGQ-N-(2,4-dinitrophenyl)ethylenediamine) 0 to 0.0001 M
  - forward direction; Hill coefficient(2-Aminobenzoyl-GGFLRKHGQ-N-(2,4-dinitrophenyl)ethylenediamine) 0.75 ± 0.07, concentration(2-Aminobenzoyl-GGFLRKHGQ-N-(2,4-dinitrophenyl)ethylenediamine) 0 to 0.0001 M, kcat 11.4 ± 4.8 s^-1, Km(2-Aminobenzoyl-GGFLRKHGQ-N-(2,4-dinitrophenyl)ethylenediamine) 2.74e-05 ± 2.9e-06 M
  - forward direction; activated by ATP, Triphosphate; pH 7.4; concentration(2-Aminobenzoyl-GGFLRKHGQ-N-(2,4-dinitrophenyl)ethylenediamine) 1e-05 M, Km(Triphosphate) 0.0017 M, concentration(Triphosphate) 0 to 0.0025 M, Km(ATP) 0.001 M

Reaction: H2O + 2-Aminobenzoyl-GGFLRKHGQ-N-(2,4-dinitrophenyl)ethylenediamine <-> KHGQ-N-(2,4-dinitrophenyl)ethylenediamine + 2-Aminobenzoyl-GGFLR (SABIO-RK)